Caption: Proposed model for LMA1-mediated ROS homeostasis and anthocyanin biosynthesis inMedicagotruncatula. The mitochondrial-localized LMA1 protein maintains the cristae integrity and respiratory function for regulating ROS homeostasis and suppressing anthocyanin biosynthesis. Mutation of LMA1 leads to cristae disorganization, impairs mitochondrial complex I activity, and subsequent ROS overaccumulation, which activates anthocyanin biosynthetic pathway and pigment overaccumulation
Paper: The mitochondrial DnaJA protein LMA1 regulates reactive oxygen species homeostasis and anthocyanin biosynthesis in Medicago truncatula. Qing Wu, et al. Plant Divers. 2026 May;48(3). PMC13250313, F7
Pathway figure: LMA1-mediated ROS homeostasis and anthocyanin biosynthesis inMedicagotruncatula
